A pathway in Homo sapiens.

Steps of the pathway (the order is not curated; it follows the arrows of the diagram):
1. Inflammation -> Atherosclerosis
2. Bempedoic acid -> (PRKAA1, PRKAA2, PRKAB1, PRKAB2, PRKAG1, PRKAG2, PRKAG3)
3. Bempedoic acid -> SLC27A2
4. (PRKAA1, PRKAA2, PRKAB1, PRKAB2, PRKAG1, PRKAG2, PRKAG3) -| (MAPK1, MAPK9, MAPK12, MAPK3, MAPK10, MAPK13, MAPK8, MAPK11, MAPK14)
5. (PRKAA1, PRKAA2, PRKAB1, PRKAB2, PRKAG1, PRKAG2, PRKAG3) -| (G6PC1, G6PC2, G6PC3)
6. (PRKAA1, PRKAA2, PRKAB1, PRKAB2, PRKAG1, PRKAG2, PRKAG3) -| HMGA1
7. (PRKAA1, PRKAA2, PRKAB1, PRKAB2, PRKAG1, PRKAG2, PRKAG3) -| PCK2
8. (PRKAA1, PRKAA2, PRKAB1, PRKAB2, PRKAG1, PRKAG2, PRKAG3) -| (ACACA, ACACB)
9. (MAPK1, MAPK9, MAPK12, MAPK3, MAPK10, MAPK13, MAPK8, MAPK11, MAPK14) -> (Inflammation, CRP)
10. (G6PC1, G6PC2, G6PC3) -> Glucose
11. Glucose -> (Diabetes, Insulin resistance)
12. HMGA1 -> Sterol
13. Sterol -> LDL-C
14. LDL-C -> Atherosclerosis
15. (ACACA, ACACB) -> HMG-CoA
16. HMG-CoA -> HMGA1
17. HMG-CoA -> Malonyl-CoA
18. Malonyl-CoA -> Free fatty acid
19. Free fatty acid -> Trigylceride
20. Free fatty acid -> NAFLD
21. Trigylceride -> Atherosclerosis
22. NAFLD -> NASH
23. SLC27A2 -> Bempedoyl-CoA
24. Bempedoyl-CoA -| ACLY
25. ACLY -> Oxoloacetate
26. ACLY -> Acetyl-CoA
27. Oxoloacetate -> PCK2
28. Acetyl-CoA -> (ACACA, ACACB)
29. Citrate -> ACLY
30. Citrate -> Alpha-KG
31. Alpha-KG -> Succinyl-CoA
32. Succinyl-CoA -> Oxoloacetate
33. Oxoloacetate -> Citrate

Gene products (26): G6PC1, G6PC2, PCK2, HMGA1, ACACA, ACACB, SLC27A2, ACLY, MAPK1, G6PC3, MAPK9, MAPK12, MAPK3, MAPK10, MAPK13, MAPK8, MAPK11, MAPK14, PRKAA1, PRKAA2, PRKAB1, PRKAB2, PRKAG1, PRKAG2, PRKAG3, CRP

Small molecules: Bempedoyl-CoA, Acetyl-CoA, Oxoloacetate, HMG-CoA, Malonyl-CoA, Free fatty acid, LDL-C, Trigylceride, Atherosclerosis, Glucose, Citrate, Inflammation, Diabetes, Insulin resistance, NAFLD, NASH, Alpha-KG, Succinyl-CoA, Sterol, Bempedoic acid

Pathway name: Bempedoic acid therapy in atherosclerosis and metabolic syndrome
Homo sapiens pathway, WikiPathways WP5500
Classified as: diabetes mellitus; atherosclerosis; non-alcoholic steatohepatitis; disease pathway; liver disease pathway; drug pathway; non-alcoholic fatty liver disease; hepatocyte

"Mechanisms of action of bempedoic acid. In the cytoplasm of hepatocytes, ACSVL1 converts bempedoic acid to bempedoyl-CoA that directly inhibits ACLY. This is a key enzyme responsible for generating acetyl-CoA and oxaloacetate from citric acid deriving from mitochondrial TCA cycle. Reduction of acetyl-CoA and oxaloacetate levels affects fatty acid and cholesterol synthesis as well as gluconeogenesis. In addition, bempedoic free acid activates the AMPK pathway, which downregulates key rate-limiting enzymes of lipid synthesis (ACC and HMGR) and glucose production (PEPCK and G6Pase). In the liver, the combination of ACLY inhibition and AMPK activation by bempedoic acid decreases cholesterol, FFA and glucose synthesis both by reducing precursor substrates and by downregulating key enzyme activities. Through this mechanism, bempedoic acid may improve dyslipidemia, hepatic steatosis, and diabetes. In skeletal muscle, bempedoic acid cannot be activated to bempedoyl-CoA because ACSVL1 is completely absent in this tissue. Thus, this drug does not promote myotoxicity associated with cholesterol synthesis inhibition, as statins can. In the immune cells and in other tissues, AMPK activation by bempedoic acid downregulates MAPK pro-inflammatory pathways leading to decreased cytokine, chemokine, and adhesion molecule synthesis. Through this mechanism, bempedoic acid decreases inflammation, hsCRP levels and may contribute to atherosclerosis and NASH prevention. Red T indicate inhibition; green arrow indicates activation; blue arrows indicate clinical targets. α-KG, α-ketoglutarate; ACLY, ATP-citrate lyase; ACSVL1, very long-chain acyl-CoA synthetase-1; AMPK, AMP-activated protein kinase; ACC, acetyl-CoA carboxylase; HMGCoA, 3-hydroxy-3-methylglutaryl coenzyme A; HMGR, 3-hydroxy-3-methylglutaryl-CoA reductase; G6Pase, glucose-6-phosphatase; PEPCK, phosphoenolpyruvate carboxykinase; TCA, tricarboxylic acid; FFA, free fatty acids; NAFLD, non-alcoholic fatty liver disease; NASH, non-alcoholic steatohepatitis; MAPK, mitogen-activated protein kinase; hsCRP, high-sensitivity C-reactive protein." Derived from Figure 1 in https://pmc.ncbi.nlm.nih.gov/articles/PMC9650075/, via PFOCR entryhttps://pfocr.wikipathways.org/figures/PMC9650075__fcvm-09-1028355-g001.html.

Linked pathways: TCA cycle
Diagram labels: MAPK; Hepatocyte; AMPK; G6Pase
Notes on components:
- Bempedoyl-CoA: Searching found no adequate identifier for "Bempedoyl-COA"
- ACACA: "ACC" originally
- ACACB: "ACC" originally
- SLC27A2: "ACSVL1" originally
- CRP: "hsCRP" originally
References:
- Biolo G et al. (2022) Mechanism of action and therapeutic use of bempedoic acid in atherosclerosis and metabolic syndrome. Front Cardiovasc Med. PMID 36386319